SynGO synapse annotation of Napepld
Organism: Mus musculus
Type: Gene Ontology causal activity model
Rationale: "Previous immunogold EM studies have shown that the biosynthetic enzyme of 2-AG is selectively localized to the postsynaptic plasma membrane (Katona et al., 2006; Yoshida et al., 2006). In contrast, the present quantitative analysis of immunogold particle distribution at high resolution found that NAPE-PLD was not associated with the plasma membrane, but rather accumulated on the external surface of intracellular membrane compartments (Fig. 4 A1-B). Furthermore, the majority of gold particles were attached to cisternae of smooth endoplasmic reticulum (SER) (median, 58.08%; range, 52.63-62%; n = 352 gold particles; n = 4 animals) (Fig. 4 C)." Figure 3: "Immunogold particles (arrows) representing the precise subcellular localization of NAPE-PLD are found presynaptically in excitatory axon terminals both in the stratum radiatum (in Schaffer collaterals; b in C) and in the hilus (mossy terminals; b in E), whereas postsynaptic structures [dendritic spines (sp) in C and thorny excrescences (te) in E] are immunonegative." Figure 4: "A, High magnification of serial sections from a mossy fiber terminal demonstrates that NAPE-PLD is present on cisternae of SER, but rarely on synaptic vesicles or on the plasma membrane. B, A similar subcellular localization is found in Schaffer collaterals in CA1. C, Quantitative analysis of subcellular immunogold distribution confirms the preferential localization of NAPE-PLD on cisternae of SER.". Experimental description: M&M: "For preembedding immunogold labeling, sections from three wild-type mice and their corresponding NAPE-PLD knock-out littermates (81 ± 26 d old) and a C57BL/6H wild-type mouse (60 d old) were used." antibody: polyclonal affinity-purified guinea pig anti-NAPE-PLD (raised against the N-terminal 41 aa, 1:1000 to 1:5000, 0.72-0.14 μg/ml) rabbit anti-NAPE-PLD (raised against residues 38-53, 1:1000 to 1:5000, ~1-0.2 μg/ml) antibody ref; Fu et al., 2007. PMID:17121838 The specificity of both antibodies was confirmed by the lack of immunostaining in hippocampal sections derived from NAPE-PLD knock-out mice (Fig. 2 D, supplemental Fig. 1B)

Annotated activities:
1. activity of Napepld [electron microscopy, immunodetection assay: PMID 18234884]
   occurs in: smooth endoplasmic reticulum membrane (part of presynapse) [PMID 18234884]

2. activity of Napepld [electron microscopy, immunodetection assay: PMID 18234884]
   occurs in: smooth endoplasmic reticulum membrane (part of presynapse (part of hippocampal mossy fiber to CA3 synapse)) [PMID 18234884]

Gene products: Napepld